# valUXY-lysV

Organism: Escherichia coli K-12 MG1655
Source: RegulonDB 14.5
Location: 2520931-2521328, forward strand
Promoter sequences: the transcription start is the capital letter

Genes in order:
1. valU (b2401): tRNA-Val(UAC)
2. valX (b2402): tRNA-Val(UAC)
3. valY (b2403): tRNA-Val(UAC)
4. lysV (b2404): tRNA-Lys(UUU)

Transcription units:
- valU, valX, valY, lysV, from promoter valUp (sigma70), start -7 from valU, sequence aacaatttctttagaaaatgcgttgactcattttgaactctccctataatgcgactccacAcagcgggggtgattagctca; activated by Fis; ends at a mapped terminator. Weak evidence.
